RHEA:70859: L-asparagine(in) + L-glutamine(out) + Na(+)(out) = L-asparagine(out) + L-glutamine(in) + Na(+)(in)

Left side:
- L-asparagine [L-asparagine zwitterion] (inside): CHEBI:58048; formula C4H8N2O3, charge 0; SMILES NC(=O)C[C@H]([NH3+])C(=O)[O-]
- L-glutamine [L-glutamine zwitterion] (outside): CHEBI:58359; formula C5H10N2O3, charge 0; SMILES NC(=O)CC[C@H]([NH3+])C(=O)[O-]
- Na(+) [sodium(1+)] (outside): CHEBI:29101; formula Na, charge 1; SMILES [Na+]
Right side:
- L-asparagine [L-asparagine zwitterion] (outside): CHEBI:58048; formula C4H8N2O3, charge 0; SMILES NC(=O)C[C@H]([NH3+])C(=O)[O-]
- L-glutamine [L-glutamine zwitterion] (inside): CHEBI:58359; formula C5H10N2O3, charge 0; SMILES NC(=O)CC[C@H]([NH3+])C(=O)[O-]
- Na(+) [sodium(1+)] (inside): CHEBI:29101; formula Na, charge 1; SMILES [Na+]
Reaction SMILES (left to right): NC(=O)C[C@H]([NH3+])C(=O)[O-].NC(=O)CC[C@H]([NH3+])C(=O)[O-].[Na+]>>NC(=O)C[C@H]([NH3+])C(=O)[O-].NC(=O)CC[C@H]([NH3+])C(=O)[O-].[Na+]
Status: approved, transport across a membrane, chemically balanced.

Enzymes curated in Swiss-Prot (6 proteins, 6 organisms):
- Homo sapiens (Human): SLC1A5, Neutral amino acid transporter B(0) (Q15758; experimental; PMID:23756778)
- Bos taurus (Bovine): SLC1A5, Neutral amino acid transporter B(0) (Q95JC7; by similarity)
- Macaca fascicularis (Crab-eating macaque) (Cynomolgus monkey): SLC1A5, Neutral amino acid transporter B(0) (Q4R8W8; by similarity)
- Mus musculus (Mouse): Slc1a5, Neutral amino acid transporter B(0) (P51912; by similarity)
- Oryctolagus cuniculus (Rabbit): SLC1A5, Neutral amino acid transporter B(0) (O19105; by similarity)
- Rattus norvegicus (Rat): Slc1a5, Neutral amino acid transporter B(0) (D3ZJ25; by similarity)

Literature: PMID:23756778
